Reaction: NADH + H(+) + glyceraldehyde = glycerol + NAD(+)
Mass and charge balanced.

The same reaction in each source database:
- SABIO-RK: NADH + H+ + Glyceraldehyde = NAD+ + Glycerol

Names: alcohol dehydrogenase (NADP(+)); 1,3-propanediol dehydrogenase; aldose reductase
EC numbers: 1.1.1; 1.1.1.2 (alcohol dehydrogenase (NADP(+))); 1.1.1.202 (1,3-propanediol dehydrogenase); 1.1.1.21 (aldose reductase)
Source identifiers: SABIO-RK 6774
MetaNetX MNXR132939
